Caption: Schematic overview of the proposed mechanism: pressure overload induces the up‐regulation of miR‐195a‐5p in cardiomyocytes, which promotes cardiac hypertrophy via suppression of the cardiac metabolic pathway and up‐regulation of β‐MHC, BNP and ANP, and may finally lead to heart failure; In contrast to pressure overload, exercise training against pressure overload–induced cardiac dysfunction and hypertrophy via up‐regulation of HSF1 and promoting HIF‐1α/VEGF pathway (As displayed: Exercise has been pro can promote myocardial angiogenesis and prevent the transition from cardiac hypertrophy to heart failure via miR‐126/SPRED‐1 signalling pathway and miR‐126/PI3KR2 signalling pathway); HSF1 deficiency inhibits the expression of HIF‐1α and downstream VEGF, thereby lead to cardiac angiogenesis defect and impairs the cardiac adaptive response of TAC mice to exercise training
Paper: Heat shock transcription factor 1 regulates exercise‐induced myocardial angiogenesis after pressure overload via HIF‐1α/VEGF pathway. Xu Tian, et al. J Cell Mol Med. 2020 Feb;24(3):2178-2188. PMC7011135, F5
Pathway figure: Heat shock transcription factor 1 regulates exercise‐induced myocardial angiogenesis after pressure overload via HIF‐1A/VEGF pathway
